# gusC: membrane-associated protein (Membrane-associated protein UidC, uidC, UniProt Q47706)

Organism: Escherichia coli K-12

## Function
Enhances the activity of the UidB (GusB) glucuronide transporter, on its own however it has no transport activity. Glucuronide transport does not occur in strain K12 due to a variant at position 100 of the UidB (GusB, AC P0CE44, AC P0CE45) protein.

## Transport
Bilirubin diglucuronide: Extracellular Space => Periplasmic Space; transporter in Outer Membrane